L-lysine biosynthesis via DAP pathway in Mycobacterium marinum (strain ATCC BAA-535 / M)

Class: Amino-acid biosynthesis

Sub-pathway: (S)-tetrahydrodipicolinate from L-aspartate
Step 4 of 4: 4-hydroxy-tetrahydrodipicolinate reductase, gene dapB (MMAR_1938), UniProt B2HKW6, EC 1.17.1.8
  (S)-2,3,4,5-tetrahydrodipicolinate + NAD(+) + H2O = (2S,4S)-4-hydroxy-2,3,4,5-tetrahydrodipicolinate + NADH + H(+) [RHEA:35323]
  (S)-2,3,4,5-tetrahydrodipicolinate + NADP(+) + H2O = (2S,4S)-4-hydroxy-2,3,4,5-tetrahydrodipicolinate + NADPH + H(+) [RHEA:35331]
  Location: Cytoplasm
  Function: Catalyzes the conversion of 4-hydroxy-tetrahydrodipicolinate (HTPA) to tetrahydrodipicolinate.
  Evidence for the pathway: by sequence model

Sub-pathway: DL-2,6-diaminopimelate from LL-2,6-diaminopimelate
Step 1 of 1: Diaminopimelate epimerase, gene dapF (MMAR_1987), UniProt B2HL16, EC 5.1.1.7
  (2S,6S)-2,6-diaminopimelate = meso-2,6-diaminopimelate [RHEA:15393]
  Location: Cytoplasm
  Evidence for the pathway: by sequence model
